TIA1
Organism: Homo sapiens
Identifier: P31483
Protein name: Cytotoxic granule associated RNA binding protein TIA1

Regulation collected from pathway and interaction resources:
- FASTK (Fas-activated serine/threonine kinase) activates TIA1 [HPRD, PhosphoPoint, SPIKE, Wang; PMID 7544399, 16189514]
- Signalling regulators without a cited paper, each activates TIA1: DYRK4, STK17A [Wang]
- AR (Androgen receptor) regulates transcription of TIA1 [HTRIdb; PMID 20610535]
- FOXP3 (Forkhead box protein P3) regulates transcription of TIA1 [HTRIdb; PMID 20554955]
- hsa-miR-15a-5p targets the mRNA of TIA1 [miRecords; PMID 18362358]
- hsa-miR-16 targets the mRNA of TIA1 [miRecords; PMID 18362358]

Intercellular roles and location: intracellular